22alpha-hydroxysteroid 23-monooxygenase
Rhea reaction RHEA:27321

Enzyme classification: EC 1.14.14.147, 22alpha-hydroxysteroid 23-monooxygenase
Equation: 3-epi-6-deoxocathasterone + reduced [NADPH--hemoprotein reductase] + O2 = 6-deoxotyphasterol + oxidized [NADPH--hemoprotein reductase] + H2O + H(+)
Left side:
- 3-epi-6-deoxocathasterone: CHEBI:59410; formula C28H50O2, charge 0; SMILES CC(C)[C@H](C)C[C@H](O)[C@@H](C)[C@H]1CC[C@H]2[C@@H]3CC[C@H]4C[C@H](O)CC[C@]4(C)[C@H]3CC[C@]12C
- reduced [NADPH--hemoprotein reductase]: GENERIC:11964; reactive part FMNH2 (CHEBI:57618)
- O2 [dioxygen]: CHEBI:15379; formula O2, charge 0; SMILES O=O
Right side:
- 6-deoxotyphasterol: CHEBI:20717; formula C28H50O3, charge 0; SMILES CC(C)[C@H](C)[C@@H](O)[C@H](O)[C@@H](C)[C@H]1CC[C@H]2[C@@H]3CC[C@H]4C[C@H](O)CC[C@]4(C)[C@H]3CC[C@]12C
- oxidized [NADPH--hemoprotein reductase]: GENERIC:11965; reactive part FMN (CHEBI:58210)
- H2O [water]: CHEBI:15377; formula H2O, charge 0; SMILES O
- H(+) [hydron]: CHEBI:15378; formula H, charge 1; SMILES [H+]
Reaction SMILES (left to right): [H][C@@]12CC[C@]3([H])[C@]([H])(CC[C@@]4(C)[C@@]3([H])CC[C@]4([H])[C@H](C)[C@@H](O)C[C@@H](C)C(C)C)[C@@]1(C)CC[C@@H](O)C2.CC1=C(C)C=C2C(=C1)NC1=C(NC(=O)NC1=O)N2C[C@H](O)[C@H](O)[C@H](O)COP(=O)([O-])[O-].O=O>>[H][C@@]12CC[C@]3([H])[C@]([H])(CC[C@@]4(C)[C@@]3([H])CC[C@]4([H])[C@H](C)[C@@H](O)[C@H](O)[C@@H](C)C(C)C)[C@@]1(C)CC[C@@H](O)C2.CC1=C(C)C=C2C(=C1)/N=C1/C(=O)[N-]C(=O)N=C1N2C[C@H](O)[C@H](O)[C@H](O)COP(=O)([O-])[O-].[H]O[H].[H+]
Status: approved, chemically balanced.
Gene Ontology function: GO:0102097 22alpha-hydroxysteroid 23-monooxygenase activity
Cross-references: MetaCyc RXN-11531; KEGG R07792

Enzymes curated in Swiss-Prot (3 proteins, 2 organisms):
- Arabidopsis thaliana (Mouse-ear cress): CYP90D1, 3-epi-6-deoxocathasterone 23-monooxygenase CYP90D1 (Q94IA6; experimental; PMID:17138693); CYP90C1, 3-epi-6-deoxocathasterone 23-monooxygenase CYP90C1 (Q9M066; experimental; PMID:17138693)
- Brachypodium distachyon (Purple false brome) (Trachynia distachya): CYP90D2, Cytochrome P450 90D2 (I1HL09; physiological direction left-to-right; experimental; PMID:32146811)

Literature: PMID:17138693
